n-hexane
organism not stated, Comparative Toxicogenomics Database, MeSH C026385

N-hexane metabolite results in decreased activity of protein:
- KCNB1 (PMID 9101040)
